# Thrombospondin 2 complex
Organism: Mus musculus
Complex Portal accession: CPX-3023
Assembly: Homotrimer

Secreted glycoprotein that functions during the tissue remodeling that is associated with development, wound healing, synaptogenesis, angiogenesis, and cancer. Through its interactions with proteins and proteoglycans, such as glycosaminoglycans, low density lipoprotein receptor-related protein-1, various integrins, calreticulin, and fibrinogen, TSP-2 functions at the interface of the cell membrane and the extracellular matrix to regulate matrix structure and cellular behaviour.

Gene Ontology: thrombospondin complex (GO:1990341); integrin binding (GO:0005178); collagen binding (GO:0005518); calcium ion binding (GO:0005509); endothelial cell-cell adhesion (GO:0071603)

Components:
- Thbs2 (Thrombospondin-2, UniProt Q03350), 3 copies

Evidence: biological system reconstruction evidence based on inference from background scientific knowledge used in manual assertion (ECO:0005547)
References: PMID 15094115, PMID 18285447